Organism: Homo sapiens
Source: CORUM
Purification: anti tag coimmunoprecipitation; ion exchange chromatography
Reference: PMID 11504724

Subunits (2):
- RAD50 (RAD50 double strand break repair protein): DNA repair protein RAD50
- BRCA1 (BRCA1 DNA repair associated): Breast cancer type 1 susceptibility protein

Complex: RAD50-BRCA1 complex
Functions: nucleus; DNA repair
Disease: BRCA1 is involved in breast cancer.
